Caption: Proposed model for how GIV’s GEF function is regulated by PKCθ. Upon ligand stimulation of RTKs and GPCRs GIV is recruited to the PM (, ), where GIV’s GEF motif activates Gi and releases free Gβγ subunits, which in turn activate Akt via class 1 PI3Ks (). Gβγ is also known to activate PLC (), as can multiple other pathways downstream of RTKs and GPCRs (dashed arrows). Once activated, PLC cleaves phosphatidylinositol 4,5-bisphosphate (PIP2) into inositol triphosphate (IP3) and diacylglycerol (DAG) (). The latter is a potent stimulus for recruitment and activation of PKCθ. Activated PKCθ binds and phosphorylates GIV at Ser1689. This phosphoevent inhibits GIV’s ability to bind and activate Gi, thereby down-regulating GIV-Gi-dependent cellular processes. Thus, PKCθ-dependent phosphorylation of GIV serves as a negative feedback loop (dashed line) that terminates the GIV-Gi pathway of signaling.
Paper: Protein kinase C-theta (PKCθ) phosphorylates and inhibits the guanine exchange factor, GIV/Girdin. Inmaculada López-Sánchez, et al. Proc Natl Acad Sci U S A. 2013 Apr 2;110(14):5510-5515. PMC3619294, F6
Pathway figure: Proposed model for how GIV’s GEF function is regulated by PKCθ
